Glucose
Oncomelania hupensis, Comparative Toxicogenomics Database, MeSH D005947

Effects on cell and tissue processes:
- [Niclosamide analog results in increased metabolic process] which results in increased abundance of Glucose, in Tissues (PMID 32533936)
